Organism: Bos taurus
Source: CORUM
Cell line: Brain
Purification: molecular sieving
Reference: PMID 8360169

Subunits (3):
- PAFAH1B1 (platelet activating factor acetylhydrolase 1b regulatory subunit 1): Platelet-activating factor acetylhydrolase IB subunit alpha
- PAFAH1B3 (platelet activating factor acetylhydrolase 1b catalytic subunit 3): Platelet-activating factor acetylhydrolase IB subunit gamma
- PAFAH1B2 (platelet activating factor acetylhydrolase 1b catalytic subunit 2): Platelet-activating factor acetylhydrolase IB subunit beta

Complex: PAFAH1B1-PAFAH1B2-PAFAH1B3 complex
Synonyms: Platelet-activating factor acetylhydrolase
Functions: platelet-activating factor acetyltransferase activity; brain development; spermatogenesis; lipid catabolic process
